Suclg1 (MGI:MGI:1927234)
GO-CAM causal activity model. Organism: Mus musculus.

Annotated activities:
- Suclg1 has protein binding; input Ypel4 [physical interaction: PMID 34354145]
Other statements:
- Suclg1 (located in mitochondrial inner membrane) [high throughput direct assay: PMID 12865426]
- Suclg1 (located in mitochondrion (part of brain)) [high throughput direct assay: PMID 14651853]
- Suclg1 (located in mitochondrion (part of heart)) [high throughput direct assay: PMID 14651853]
- Suclg1 (located in mitochondrion (part of liver)) [high throughput direct assay: PMID 14651853]
- Suclg1 (located in mitochondrion (part of metanephros)) [high throughput direct assay: PMID 14651853]
- Suclg1 (located in mitochondrion) [high throughput direct assay: PMID 18614015]